A different gender susceptibility and clinical course in diseases during ageing could be caused by different Treg, Th17 and Th9 cell polarization
The discovery of how gender influences age immunological mechanisms in health and disease, and the identification of ageing gender-specific biomarkers, could lead to specifically tailored treatment and ultimately improve therapeutic success rates. Anna Maria Berghella, et al. Immun Ageing. 2012;9:24-24. PMC3546894, F5

A different gender susceptibility and clinical course in diseases during ageing could be caused by different Treg, Th17 and Th9 cell polarization. IFNγ and IL6 cytokine pathway alterations occur with ageing, and the consequences for men and women, in terms of pathological mechanisms and disease development, are different because the malfunctioning of gender specific pathways not only compromises the homeostasis of the immune response, but may also cause a pathological polarization of T cell subsets specific to each sex. The results of the above mentioned study [] indicate that a different gender susceptibility and clinical course in diseases during ageing is caused by different Treg, Th17 and Th9 cell polarization determined by the IFNγ and/or IL6 gender cytokine pathway interactions, which vary between men and women and with ageing []. Hence, autoimmune disease susceptibility in women could be attributed to the influence of ΙL6 which plays a key role in autoimmune diseases, such as multiple sclerosis, since it is a T cell differentiation switch factor for Tregs and Th17 cells. The greater likelihood of men developing the primary progressive multiple sclerosis form, on the other hand, could be the results of the influence of IFNγ on Th9 cell inhibition. Level variation of "dual gender specific cytokines" (for example IFNγ-IL10, IL6-IL4 and IFNγ-IL4 in men) in a direction that agrees with the positive or negative sign of their healthy relationship (in this case positive), it is an index for a transient inflammation, because it is still an indicator of immune system homeostasis; the level variation of "dual gender specific cytokines" in a direction that does not agree (in this case negative) with the positive or negative sign of their healthy relationship, it is index for a chronic inflammation, because it is an indicator of loss of homeostatic ability.

Text mining of the figure suggests these Homo sapiens genes: ELL, IFNG, IL6
